Organism: Homo sapiens

Regulation collected from pathway and interaction resources:
1. AR (Androgen receptor) regulates transcription of [this gene product] [HTRIdb; PMID 20610535]
2. FOXP3 (Forkhead box protein P3) regulates transcription of [this gene product] [HTRIdb; PMID 20554955]

Intercellular roles and location: intracellular

Target: TSC22D2
Identifier: O75157
Protein name: TSC22 domain family protein 2